EC 1.13.11.4: gentisate 1,2-dioxygenase (BRENDA) (part 4 of 4)

Cloning:
- deduced amino acid sequence contains 4 novel histidine clusters and a possible extradiol fingerprint region; Haloferax sp. [Fu 1998]
- expressed in Escherichia coli; Xanthobacter polyaromaticivorans, Escherichia coli [Hirano 2007, Adams 2006]
- expressed in Escherichia coli BL21 cells; Pseudomonas alcaligenes [Tan 2005]
- expressed in Escherichia coli BL21(DE3) cells; Corynebacterium glutamicum, Martelella sp. AD-3 [Eppinger 2017, Huang 2015]
- expressed in Escherichia coli Rosetta cells; Klebsiella pneumoniae, Ralstonia sp. [Luo 2006]
- expressed in Escherichia coli strain BL21 (DE3); Rhodococcus opacus [Subbotina 2021]
- expressed in Escherichia coli strain BL21/pET28ancg12920; Corynebacterium glutamicum [Shen 2005]
- expression in Escherichia coli; Pseudomonas alcaligenes, Ruegeria pomeroyi, Pseudaminobacter salicylatoxidans [Yeo 2003, Liu 2007b, Hintner 2004a]
- expression of wild-type and mutant enzymes; Pseudaminobacter salicylatoxidans [Ferraroni 2013]
- gene dbdB, DNA and amino acid sequence determination and analysis, genetic organization, phylogenetic analysis, overview; Xanthobacter polyaromaticivorans [Hirano 2006]
- gene genH, DNA and amino acid sequence determination and analysis, gene genH belongs to the gen gene cluster, RT-PCR expression and genomic analysis, overview; Rhodococcus opacus [Di Gennaro 2010]
- gene narI, DNA and amino acid sequence determination and analysis of the gentisate catabolic gene cluster. Among the 13 complete open reading frames deduced from this fragment, three narIKL encode the enzymes involved in the reactions of gentisate catabolism, of these, NarI is gentisate 1,2-dioxygenase which converts gentisate to maleylpyruvate. Genes narI, narK, and narL genes are transcribed as a single operon only in the presence of naphthalene. Sequence comparisons, overview. Expression in Escherichia coli strain Rosetta (DE3) pLysS; Rhodococcus sp. [Liu 2010]
- genes nagI1, nagI2, and nagI3, the latter encoded in the third cluster, nagl3 is polycistronic and is expressed at a relatively high level, genetic organization, DNA and amino acid sequence determination and analysis, real-time RT-PCR for gene expression analysis of genes nagI1, nagI2 and nagI3 and the third catabolic gene cluster, overview. Overexpression of all three genes in Escherichia coli strain BL21(DE3). The transformation efficiency of the pET21bnagI1 ligation product is very low compared with that of the nagI2 and nagI3 genes; Polaromonas naphthalenivorans [Lee 2011]
- heterologously expressed in Escherichia coli as His-tagged enzyme; Pseudaminobacter salicylatoxidans [Hintner 2004b]
- overexpressed as a hexahistidine fusion protein from Escherichia coli; Pseudomonas alcaligenes [Yeo 2007]
- overexpressed in Escherichia coli; Ralstonia solanacearum [Liu 2007a]
- overexpression of His6-tagged enzyme in Escherichia coli BL21(DE3); Rhizorhabdus dicambivorans [Li 2020]

Purification:
- ammonium sulfate fractionation, DEAE-Sepharose fast flow column chromatography; Pseudomonas putida, Pseudomonas alcaligenes [Feng 1999]
- GSTrap fast flow column chromatography; Pseudomonas alcaligenes [Tan 2005]
- His-Bind protein chromatography; Corynebacterium glutamicum [Shen 2005]
- HiTrapQ column chromatography; Xanthobacter polyaromaticivorans [Hirano 2007]
- Ni-NTA column chromatography; Corynebacterium glutamicum [Eppinger 2017]
- nickel-nitriloacetic acid resin column chromatography; Escherichia coli [Adams 2006]
- partial; Pseudomonas putida [Sugiyama 1960]
- recombinant; Pseudaminobacter salicylatoxidans [Hintner 2004a]
- recombinant enzyme; Ralstonia solanacearum, Ruegeria pomeroyi, Pseudomonas alcaligenes [Liu 2007a, Liu 2007b, Yeo 2007]
- recombinant mutant G106A; Pseudaminobacter salicylatoxidans [Ferraroni 2013]
- recombinant Nagl2 and Nagl3 isozymes from Escherichia coli strain BL21(DE3) by gel filtration and sequential anion exchange chromatography; Polaromonas naphthalenivorans [Lee 2011]
- recombinant protein from Escherichia coli; Sphingomonas sp. [Werwath 1998]

Renaturation:
- cell free extracts adsorbed on polyester filters, reactivation using ferrous iron and ascorbate; Salmonella enterica subsp. enterica serovar Typhimurium [Goetz 1990]
- H2O2-inactivated enzyme is restored by hydroxylamine or ferrous iron; Klebsiella pneumoniae [Suarez 1996]

Application:
- analysis (high potential for use in biosensor technologies for monitoring the metabolism of tyrosine and salicylic acid, as well as a pollution of environment and different materials by polyaromatic compounds); Rhodococcus opacus [Subbotina 2021]

Names used:
- DsmD; Rhizorhabdus dicambivorans [Li 2020]
- eGDO; Escherichia coli [Adams 2006]
- GDO; Pseudomonas sp., Xanthobacter polyaromaticivorans, Klebsiella pneumoniae, Ralstonia sp., Rhodococcus sp., Pseudaminobacter salicylatoxidans, Polaromonas naphthalenivorans, Ruegeria pomeroyi, Cupriavidus sp. SK-3, Corynebacterium glutamicum, Martelella sp. AD-3 [Swetha 2005, Hirano 2007, Luo 2006, Liu 2010, Ferraroni 2013, Lee 2011, Eppinger 2015, Adebusoye 2017, Eppinger 2017, Huang 2015]
- GDO-II; Pseudomonas alcaligenes [Yeo 2007]
- gdoA; Haloferax sp., Haloarcula sp. [Fairley 2006]
- GDOsp; Ruegeria pomeroyi [Chen 2008]
- GenH; Rhodococcus opacus [Di Gennaro 2010]
- gentisate dioxygenase; Corynebacterium glutamicum, Pseudomonas sp., Polaromonas naphthalenivorans, Xanthobacter polyaromaticivorans, Pseudomonas alcaligenes [Shen 2005, Swetha 2005, Jeon 2006, Hirano 2007, Tan 2005]
- gentisate-1,2-dioxygenase; Cupriavidus sp. SK-3 [Adebusoye 2017]
- gtdA-2; Ruegeria pomeroyi [Chen 2008]
- hbzE; Pseudomonas alcaligenes [Yeo 2007]
- Nagl1; Polaromonas naphthalenivorans [Lee 2011]
- Nagl2; Polaromonas naphthalenivorans [Lee 2011]
- Nagl3; Polaromonas naphthalenivorans [Lee 2011]
- NarI; Rhodococcus sp. [Liu 2010]
- P25X gentisate 1,2-dioxygenase; Pseudomonas alcaligenes [Feng 1999]
- P35X gentisate 1,2-dioxygenase; Pseudomonas putida [Feng 1999]
- salicylate 1,2-dioxygenase; Pseudaminobacter salicylatoxidans [Hintner 2001, Ferraroni 2013]
- SDO; Pseudaminobacter salicylatoxidans [Ferraroni 2013]

References:
[Sugiyama 1960] Sugiyama, S.; Yano, K.; Komagata, K.; Arima, K. Metabolism of aromatic compounds by microbes: Part VII. Gentisic acid oxidase (1960), Bull. Agric. Chem. Soc. Jpn, 24, 243-248.
[Goetz 1990] Goetz, F.E.; Joo, J. Gentisate dioxygenase activity in immobilized cell-free exracts prepared from salmonella typhimurium (1990), Biotechnol. Tech., 4, 113-116.
[Suarez 1996] Suarez, M.; Ferrer, E.; Martin, M. Purification and biochemical characterization of gentisate 1,2-dioxygenase from Klebsiella pneumoniae M5a1 (1996), FEMS Microbiol. Lett., 143, 89-95.
[Fu 1998] Fu, W.; Oriel, P. Gentisate 1,2-dioxygenase from Haloferax sp. D1227 (1998), Extremophiles, 2, 439-446.
[Werwath 1998] Werwath, J.; Arfmann, H.A.; Pieper, D.H.; Timmis, K.N.; Wittich, R.M. Biochemical and genetic characterization of a gentisate 1,2-dioxygenase from Sphingomonas sp. strain RW5 (1998), J. Bacteriol., 180, 4171-4176.
[Feng 1999] Feng, Y.; Khoo, H.E.; Poh, C.L. Purification and characterization of gentisate 1,2-dioxygenases from Pseudomonas alcaligenes NCIB 9867 and Pseudomonas putida NCIB 9869 (1999), Appl. Environ. Microbiol., 65, 946-950.
[Yeo 2003] Yeo, C.C.; Wong, M.V.; Feng, Y.; Song, K.P.; Poh, C.L. Molecular characterization of an inducible gentisate 1,2-dioxygenase gene, xlnE, from Pseudomonas alcaligenes NCIMB 9867 (2003), Gene, 312, 239-248.
[Shen 2005] Shen, X.H.; Jiang, C.Y.; Huang, Y.; Liu, Z.P.; Liu, S.J. Functional identification of novel genes involved in the glutathione-independent gentisate pathway in Corynebacterium glutamicum (2005), Appl. Environ. Microbiol., 71, 3442-3452.
[Swetha 2005] Swetha, V.P.; Phale, P.S. Metabolism of carbaryl via 1,2-dihydroxynaphthalene by soil isolates Pseudomonas sp. strains C4, C5, and C6 (2005), Appl. Environ. Microbiol., 71, 5951-5956.
[Jeon 2006] Jeon, C.O.; Park, M.; Ro, H.S.; Park, W.; Madsen, E.L. The naphthalene catabolic (nag) genes of Polaromonas naphthalenivorans CJ2: evolutionary implications for two gene clusters and novel regulatory control (2006), Appl. Environ. Microbiol., 72, 1086-1095.
[Fairley 2006] Fairley, D.J.; Wang, G.; Rensing, C.; Pepper, I.L.; Larkin, M.J. Expression of gentisate 1,2-dioxygenase (gdoA) genes involved in aromatic degradation in two haloarchaeal genera (2006), Appl. Microbiol. Biotechnol., 73, 691-695.
[Hirano 2007] Hirano, S.; Morikawa, M.; Takano, K.; Imanaka, T.; Kanaya, S. Gentisate 1,2-dioxygenase from Xanthobacter polyaromaticivorans 127W (2007), Biosci. Biotechnol. Biochem., 71, 192-199.
[Tan 2005] Tan, C.L.; Yeo, C.C.; Khoo, H.E.; Poh, C.L. Replacement of tyrosine 181 by phenylalanine in gentisate 1,2-dioxygenase I from Pseudomonas alcaligenes NCIMB 9867 enhances catalytic activities (2005), J. Bacteriol., 187, 7543-7545.
[Luo 2006] Luo, S.; Liu, D.Q.; Liu, H.; Zhou, N.Y. Site-directed mutagenesis of gentisate 1,2-dioxygenases from Klebsiella pneumoniae M5a1 and Ralstonia sp. strain U2 (2006), Microbiol. Res., 161, 138-144.
[Adams 2006] Adams, M.A.; Singh, V.K.; Keller, B.O.; Jia, Z. Structural and biochemical characterization of gentisate 1,2-dioxygenase from Escherichia coli O157:H7 (2006), Mol. Microbiol., 61, 1469-1484.
[Liu 2007a] Liu, D.; Zhu, S.; Ni, J. Purification and characterization of a gentisate 1,2-dioxygenase from Ralstonia solanacearum GMI 1000 (2007), Ann. Microbiol., 57, 307-312.
[Liu 2007b] Liu, D.; Zhu, T.; Fan, L.; Quan, J.; Guo, H.; Ni, J. Identification of a novel gentisate 1,2-dioxygenase from Silicibacter pomeroyi (2007), Biotechnol. Lett., 29, 1529-1535.
[Chen 2008] Chen, J.; Li, W.; Wang, M.; Zhu, G.; Liu, D.; Sun, F.; Hao, N.; Li, X.; Rao, Z.; Zhang, X.C. Crystal structure and mutagenic analysis of GDOsp, a gentisate 1,2-dioxygenase from Silicibacter pomeroyi (2008), Protein Sci., 17, 1362-1373.
[Yeo 2007] Yeo, C.C.; Tan, C.L.; Gao, X.; Zhao, B.; Poh, C.L. Characterization of hbzE-encoded gentisate 1,2-dioxygenase from Pseudomonas alcaligenes NCIMB 9867 (2007), Res. Microbiol., 158, 608-616.
[Hintner 2001] Hintner, J.P.; Lechner, C.; Riegert, U.; Kuhm, A.E.; Storm, T.; Reemtsma, T.; Stolz, A. Direct ring fission of salicylate by a salicylate 1,2-dioxygenase activity from Pseudaminobacter salicylatoxidans (2001), J. Bacteriol., 183, 6936-6942.
[Hintner 2004a] Hintner, J.P.; Reemtsma, T.; Stolz, A. Biochemical and molecular characterization of a ring fission dioxygenase with the ability to oxidize (substituted) salicylate(s) from Pseudaminobacter salicylatoxidans (2004), J. Biol. Chem., 279, 37250-37260.
[Hirano 2006] Hirano, S.; Haruki, M.; Takano, K.; Imanaka, T.; Morikawa, M.; Kanaya, S. Gene cloning and in vivo characterization of a dibenzothiophene dioxygenase from Xanthobacter polyaromaticivorans (2006), Appl. Microbiol. Biotechnol., 69, 672-681.
[Di Gennaro 2010] Di Gennaro, P.; Terreni, P.; Masi, G.; Botti, S.; De Ferra, F.; Bestetti, G. Identification and characterization of genes involved in naphthalene degradation in Rhodococcus opacus R7 (2010), Appl. Microbiol. Biotechnol., 87, 297-308.
[Liu 2010] Liu, T.T.; Xu, Y.; Liu, H.; Luo, S.; Yin, Y.J.; Liu, S.J.; Zhou, N.Y. Functional characterization of a gene cluster involved in gentisate catabolism in Rhodococcus sp. strain NCIMB 12038 (2010), Appl. Microbiol. Biotechnol., 90, 671-678.
[Ferraroni 2013] Ferraroni, M.; Matera, I.; Buerger, S.; Reichert, S.; Steimer, L.; Scozzafava, A.; Stolz, A.; Briganti, F. The salicylate 1,2-dioxygenase as a model for a conventional gentisate 1,2-dioxygenase: crystal structures of the G106A mutant and its adducts with gentisate and salicylate (2013), FEBS J., 280, 1643-1652.
[Lee 2011] Lee, H.J.; Kim, J.M.; Lee, S.H.; Park, M.; Lee, K.; Madsen, E.L.; Jeon, C.O. Gentisate 1,2-dioxygenase, in the third naphthalene catabolic gene cluster of Polaromonas naphthalenivorans CJ2, has a role in naphthalene degradation (2011), Microbiology, 157, 2891-2903.
[Eppinger 2015] Eppinger, E.; Ferraroni, M.; Buerger, S.; Steimer, L.; Peng, G.; Briganti, F.; Stolz, A. Function of different amino acid residues in the reaction mechanism of gentisate 1,2-dioxygenases deduced from the analysis of mutants of the salicylate 1,2-dioxygenase from Pseudaminobacter salicylatoxidans (2015), Biochim. Biophys. Acta, 1854, 1425-1437 .
[Adebusoye 2017] Adebusoye, S.A. Biological degradation of 4-chlorobenzoic acid by a PCB-metabolizing bacterium through a pathway not involving (chloro)catechol (2017), Biodegradation, 28, 37-51 .
[Eppinger 2017] Eppinger, E.; Stolz, A. Expansion of the substrate range of the gentisate 1,2-dioxygenase from Corynebacterium glutamicum for the conversion of monohydroxylated benzoates (2017), Protein Eng. Des. Sel., 30, 57-65 .
[Huang 2015] Huang, L.; Hu, H.; Tang, H.; Liu, Y.; Xu, P.; Shi, J.; Lin, K.; Luo, Q.; Cui, C. Identification and characterization of a novel gentisate 1,2-dioxygenase gene from a halophilic Martelella strain (2015), Sci. Rep., 5, 14307 .
[Hintner 2004b] Hintner, J.P.; Reemtsma, T.; Stolz, A. Biochemical and molecular characterization of a ring fission dioxygenase with the ability to oxidize (substituted) salicylate(s) from Pseudaminobacter salicylatoxidans (2004), J. Biol. Chem., 279, 37250-37260 .
[Subbotina 2021] Subbotina, N.M.; Chernykh, A.M.; Taranov, A.I.; Shebanova, A.D.; Moiseeva, O.V.; Ferraroni, M.; Kolomytseva, M.P. Gentisate 1,2-dioxygenase from the gram-positive bacteria Rhodococcus opacus 1CP Identical active sites vs. different substrate selectivities (2021), Biochimie, 180, 90-103 .
[Li 2020] Li, N.; Peng, Q.; Yao, L.; He, Q.; Qiu, J.; Cao, H.; He, J.; Niu, Q.; Lu, Y.; Hui, F. Roles of the gentisate 1,2-dioxygenases DsmD and GtdA in the catabolism of the herbicide Dicamba in Rhizorhabdus dicambivorans Ndbn-20 (2020), J. Agric. Food Chem., 68, 9287-9298 .